# C1a-C2a:*-*:C1b-C2b; C1b-C2b:*-*:C1a+C6a-C2a+C6a
KEGG reaction class RC03601 (atom-type changes at the reaction centre, the different atoms and the matched atoms)

Substrate-product pairs
* Propanoate / Acrylic acid

Reactions
* Acrylic acid <=> Propanoate (R13556)
* Propanoate + NAD+ <=> Acrylic acid + NADH + H+ (R13136)
